trimethyltin chloride
organism not stated, Comparative Toxicogenomics Database, MeSH C040533

Effects on cell and tissue processes:
- [trimethyltin chloride results in increased abundance of trimethyltin] promotes the reaction [INS protein affects glutamate decarboxylase activity], in Brain, Cells, Cultured (PMID 30993381)
- [trimethyltin chloride results in increased abundance of trimethyltin] promotes the reaction [INS protein affects lactate dehydrogenase activity], in Brain, Cells, Cultured (PMID 30993381)
- [trimethyltin chloride results in increased abundance of trimethyltin] promotes the reaction [INS protein affects translation], in Brain, Cells, Cultured (PMID 30993381)
